hirsutine
Rattus norvegicus, Comparative Toxicogenomics Database, MeSH C038369

Interactions in context:
- hirsutine promotes the reaction [Glutamic Acid results in increased expression of SLC3A2 mRNA] (PMID 25551766)
- hirsutine promotes the reaction [Glutamic Acid results in increased expression of SLC7A11 mRNA] (PMID 25551766)

Effects on cell and tissue processes:
- hirsutine inhibits the reaction [Glutamic Acid results in increased cell death], in PC12 Cells (PMID 25551766)
- hirsutine inhibits the reaction [Yi-Gan San inhibits the reaction [Glutamic Acid results in increased cell death]], in PC12 Cells (PMID 25551766)
